Organism: Rattus norvegicus
Source: CORUM 5.0

Subunits:
- Gabrr3
- Prkcz
- Sqstm1

Complex: Zip3-Prkcz-Gabrr3 complex